Pathway figure: Mechanosensing and the Hippo Pathway in Microglia: A Potential Link to Alzheimer’s Disease Pathogenesis?
Paper: Mechanosensing and the Hippo Pathway in Microglia: A Potential Link to Alzheimer’s Disease Pathogenesis?. Lucrezia Bruno, et al. Cells. 2021 Nov;10(11):3144. PMC8622675, F2
Candidate Homo sapiens genes, from OCR of the figure and alias matching: DAXX, SRC, MST1, LATS1, LATS2
Candidate Mus musculus genes, from OCR of the figure and alias matching: Daxx, Src, Mst1, Lats1, Lats2

Caption: Hippo pathway components that are known to function in microglia under cerebral ischaemia or stroke conditions (see ). On YAP activation by phosphorylation at tyrosine (Tyr) residues (‘YAP ON’), YAP translocates to the nucleus to initiate specific gene transcription. On YAP inactivation (phosphorylation at serine (Ser) residues), YAP translocates to the cytoplasm (‘YAP OFF’). Phosphorylation (P) at the relevant residues by the upstream kinase is indicated by arrowed lines. Solid lines indicate experimentally proven pathways. Dotted lines indicate potential or likely pathways that have not yet been shown experimentally. Components in the nuclear and cytoplasmic components are labelled.
